Organism: Mus musculus

Ligands in cell-cell communication lists:
Adipoq (Adiponectin): listed by Baccin 2020, Cain 2020, CellChatDB v2, CellTalkDB, ConnectomeDB2025, LIANA mouse consensus, NicheNet v1, OmniPath ligrecextra, Skelly 2018; ADIPONECTIN signalling; secreted signaling; stimulation; secreted ligand; curators' verdict: correct; PMID 21284979, 12802337, 16622416
C1qtnf3 (Complement C1q tumor necrosis factor-related protein 3): listed by ConnectomeDB2025; inferred from the human pair; PMID 21836066
C1qtnf5 (Complement C1q tumor necrosis factor-related protein 5): listed by ConnectomeDB2025; inferred from the human pair; PMID 21836066
C1qtnf9 (Complement C1q and tumor necrosis factor-related protein 9): listed by ConnectomeDB2025; inferred from the human pair; PMID 21836066
Inhbe (Inhibin beta E chain): listed by Yuzwa 2016

Receptor: Adipor1
Protein name: Adiponectin receptor protein 1